WRNIP1: innate immunity interactions
Curated in InnateDB. Organism: Homo sapiens.

- Complex of 19 interactors (physical association). anti tag coimmunoprecipitation, epithelial cell, embryonic kidney cell line, PMID 21903422
- Complex of 4 interactors (physical association). anti tag coimmunoprecipitation, epithelial cell, embryonic kidney cell line, PMID 21903422
- SMAD2 interacts with WRNIP1 (physical association). tandem affinity purification, keratinocyte, keratinocyte cell line, PMID 18729074; affinity chromatography technology, PMID 18729074
- WRNIP1 interacts with USP11 (physical association). anti tag coimmunoprecipitation, epithelial cell, embryonic kidney cell line, PMID 19615732; affinity chromatography technology, PMID 19615732